MNXR158456: 3Alpha-Hydroxysteroid 3-Dehydrogenase (Si-Specific)

Reaction: (25R)-5beta-cholestane-3alpha,7alpha,26-triol (MNXM1103845) + NADP(+) (MNXM5) = H(+) (MNXM1) + NADPH (MNXM738702) + 7Alpha,26-Dihydroxy-5Beta-Cholestan-3-One (MNXM744566)
Mass and charge balanced.
Compounds:
- (25R)-5beta-cholestane-3alpha,7alpha,26-triol (MNXM1103845; metacycM:CPD-10586), C27H48O3, charge 0, SMILES C[C@@H](CO)CCC[C@@H](C)[C@H]1CC[C@H]2[C@@H]3[C@H](O)C[C@@H]4C[C@H](O)CC[C@]4(C)[C@H]3CC[C@]12C
- NADP(+) (MNXM5; chebi:58349), C21H25N7O17P3, charge -3, SMILES NC(=O)C1=CC=C[N+]([C@@H]2O[C@H](COP(=O)([O-])OP(=O)([O-])OC[C@H]3O[C@@H](N4C=NC5=C4N=CN=C5N)[C@H](OP(=O)([O-])[O-])[C@@H]3O)[C@@H](O)[C@H]2O)=C1
- H(+) (MNXM1; mnx:PROTON), H, charge 1, SMILES [H+]
- NADPH (MNXM738702; chebi:57783), C21H26N7O17P3, charge -4, SMILES NC(=O)C1=CN([C@@H]2O[C@H](COP(=O)([O-])OP(=O)([O-])OC[C@H]3O[C@@H](N4C=NC5=C4N=CN=C5N)[C@H](OP(=O)([O-])[O-])[C@@H]3O)[C@@H](O)[C@H]2O)C=CC1
- 7Alpha,26-Dihydroxy-5Beta-Cholestan-3-One (MNXM744566; biggM:M01084), C27H46O3, charge 0, SMILES CC(CO)CCC[C@@H](C)C1CCC2C3C(CC[C@@]21C)[C@@]1(C)CCC(=O)CC1C[C@H]3O

The same reaction in each source database:
- BiGG HMR_1771 (3Alpha-Hydroxysteroid 3-Dehydrogenase (Si-Specific)): Nicotinamide adenine dinucleotide phosphate + 3alpha,7alpha,26-Trihydroxy-5beta-cholestane = H+ + Nicotinamide adenine dinucleotide phosphate - reduced + 7Alpha,26-Dihydroxy-5Beta-Cholestan-3-One
- VMH HMR_1771: h + Nicotinamide adenine dinucleotide phosphate - reduced + 7Alpha,26-Dihydroxy-5Beta-Cholestan-3-One => Nicotinamide adenine dinucleotide phosphate + 5beta-cholestane-3alpha,7alpha,26-triol
